Glycogen biosynthesis in Cellvibrio japonicus (strain Ueda107) (Pseudomonas fluorescens subsp. cellulosa)

Class: Glycan biosynthesis

Member: Glycogen synthase, gene glgA (CJA_1886), UniProt B3PGN5, EC 2.4.1.21
  [(1->4)-alpha-D-glucosyl](n) + ADP-alpha-D-glucose = [(1->4)-alpha-D-glucosyl](n+1) + ADP + H(+) [RHEA:18189]
  Evidence for the pathway: by sequence model
Member: 1,4-alpha-glucan branching enzyme GlgB, gene glgB (CJA_1885), UniProt B3PGN4, EC 2.4.1.18
  Transfers a segment of a (1->4)-alpha-D-glucan chain to a primary hydroxy group in a similar glucan chain.
  Function: Catalyzes the formation of the alpha-1,6-glucosidic linkages in glycogen by scission of a 1,4-alpha-linked oligosaccharide from growing alpha-1,4-glucan chains and the subsequent attachment of the oligosaccharide to the alpha-1,6 position.
  Evidence for the pathway: by sequence model
